Chek1 (checkpoint kinase 1)
Mus musculus, PhosphoSitePlus regulatory sites

Protein type: EC 2.7.11.1; KINASE; Kinase, protein; Protein kinase, CAMK; Protein kinase, Ser/Thr (non-receptor); Tumor suppressor
UniProt: O35280

Modified sites with a known effect (4):
- S286 phosphorylation: TSGGMSEsSSGFSKH | function: intracellular localization | PMID 19837665
- S301 phosphorylation: IHSNLDFsPVNNGSS | function: intracellular localization | PMID 19837665
- S317 phosphorylation: ETVKFSSsQPEPRTG | function: intracellular localization | process: cell cycle regulation | PMID 17242188
- S345 phosphorylation: LVQGISFsQPTCPEH | function: intracellular localization | process: cell cycle regulation; apoptosis, altered | PMID 17242188
